Regulon: NrdR regulon
Species: Pseudomonas aeruginosa PAO1
Database: RegPrecise 3
Biological process: Deoxyribonucleotide biosynthesis
Effector: Deoxyribonucleotides
Regulator family: NrdR
Regulator locus tag: PA4057
Regulog: NrdR - Pseudomonadaceae
Regulator type: Transcription factor
Regulation mode: repressor
Size: 7 genes in 4 operons
Method: comparative genomics reconstruction; positions are relative to the first gene's start codon

Regulated operons:
- nrdD-nrdG. Sites: CCACAACATATTGTTG at -57 (score 5.1); ACACATCATGTTGTGG at -26 (score 4.5). Genes: nrdD (PA1920): Ribonucleotide reductase of class III (anaerobic), large subunit (EC 1.17.4.2); nrdG (PA1919): Ribonucleotide reductase of class III (anaerobic), activating protein (EC 1.97.1.4).
- nrdJb-nrdJa. Sites: ACACAAGATATTGATT at -38 (score 4.6); TAACTAGATGTTGCGT at -7 (score 4.6). Genes: nrdJb (PA5497): Ribonucleotide reductase of class II (coenzyme B12-dependent) (EC 1.17.4.1); nrdJa (PA5496): Ribonucleotide reductase of class II (coenzyme B12-dependent), alpha subunit (EC 1.17.4.1).
- nrdA-nrdB. Sites: CCCCTATATCTTGGGT at -398 (score 4.9); CCACTAGGTATTGTGT at -194 (score 5). Genes: nrdA (PA1156): Ribonucleotide reductase of class Ia (aerobic), alpha subunit (EC 1.17.4.1); nrdB (PA1155): Ribonucleotide reductase of class Ia (aerobic), beta subunit (EC 1.17.4.1).
- topA. Site: CCACTATATATAGCGG at -76 (score 5.7). Genes: topA (PA3011): DNA topoisomerase I (EC 5.99.1.2).
